MNXR133266: acid phosphatase

Reaction: 4-methyl-umbelliferyl phosphate + H2O = 4-methylumbelliferone + phosphate
Mass and charge balanced.
EC numbers: 3.1.3.2 (acid phosphatase); 3.1.3.48 (protein-tyrosine-phosphatase); 3.1.3.76 (lipid-phosphate phosphatase)

The same reaction in each source database:
- SABIO-RK 7192: H2O + 4-Methylumbelliferyl phosphate = Phosphate + 4-Methylumbelliferone
